SNORD115-37 (Homo sapiens): relations recorded in Comparative Toxicogenomics Database

SNORD115-37 is affected by bisphenol A [PMID 29275510]; valproic acid [PMID 29154799].